GPR4-mediated signaling via G-alpha-s ("stimulatory", activating adenylate cyclase) following activation by protons (Human).
Organism: Homo sapiens
Type: Gene Ontology causal activity model

Steps, upstream to downstream:
1. G protein-coupled receptor activity, enabled by GPR4 [PMID 39753132]
   input: GNAS [PMID 39753132]
   occurs in: plasma membrane [PMID 17462861]
   part of: cellular response to acidic pH (part of adenylate cyclase-activating G protein-coupled receptor signaling pathway) [PMID 39753132]
   small-molecule activator (+): hydron
   directly positively regulates (+) step 2 (GNAS G protein activity) [PMID 37963465]
2. G protein activity, enabled by GNAS [PMID 17110384]
   occurs in: cytoplasmic side of plasma membrane [PMID 12135370]
   part of: cellular response to acidic pH (part of adenylate cyclase-activating G protein-coupled receptor signaling pathway) [PMID 39753132]
   directly positively regulates (+) step 3 (ADCY6 adenylate cyclase activity) [PMID 17110384]
3. adenylate cyclase activity, enabled by ADCY6 [PMID 17916776, PMID 23842570]
   output: 3',5'-cyclic AMP [PMID 17916776, PMID 23842570]
   part of: adenylate cyclase-activating G protein-coupled receptor signaling pathway [PMID 17110384]

Gene products: ADCY6, GNAS, GPR4